# thiosulfate disproportionation III (rhodanese) (PWY-5350)

Organism: Pseudomonas aeruginosa PAO1
Source: PAMDB

## Proteins
Thiosulfate sulfurtransferase glpE (glpE, PA0589); thiosulfate:cyanide sulfurtransferase rhodanese-like protein; thiosulfate:cyanide sulfurtransferase (rhdA, PA4956); probable thiosulfate sulfurtransferase (PA2603)

## Metabolites
hydrogen+cyanide; thiosulfate; H+; sulfite; thiocyanate